Canonical NFKB pathway (left) induced by signals including antigens, TLR ligands and cytokines such as TNF uses a wide variety of signaling adaptors to engage and activate the IKKB subunit of the IKK complex
Roles of NF-κB in Cancer and Inflammatory Diseases and Their Therapeutic Approaches. Mi Hee Park, et al. Cells. 2016 Jun;5(2):15. PMC4931664, F1

The canonical NF-κB pathway (left) induced by signals including antigens, TLR ligands and cytokines such as TNF uses a wide variety of signaling adaptors to engage and activate the IKKβ subunit of the IKK complex. IKKβ phosphorylation of IκB proteins bound to NF-κB dimers results in ubiquitination (Ub) of IκB and proteasome-induced degradation. This allows NF-κB to enter the nucleus and be involved in controlling the transcription of gene encoding functions as diverse as inflammation, cell survival and cell division. The noncanonical pathway (right) engaged in by members of the TNF-like family of cytokines requires NIK to activate IKKα, which then phosphorylates p100 (NF-κB2), triggering its proteosomal processing needed for the activation of p52-RelB dimers. Among its functions, this specific NF-κB heterodimer controls gene expression crucial for lymphoid organogenesis.

Text mining of the figure suggests these Homo sapiens genes: BCR, CD40, RELB
